Equation: 2-methoxy-6-(all-trans-heptaprenyl)benzene-1,4-diol + S-adenosyl-L-methionine = 5-methoxy-2-methyl-3-(all-trans-heptaprenyl)benzene-1,4-diol + S-adenosyl-L-homocysteine + H(+)
Left side:
- 2-methoxy-6-(all-trans-heptaprenyl)benzene-1,4-diol [2-methoxy-6-all-trans-heptaprenylhydroquinone]: CHEBI:84528; formula C42H64O3, charge 0; SMILES COc1cc(O)cc(C/C=C(\C)CC/C=C(\C)CC/C=C(\C)CC/C=C(\C)CC/C=C(\C)CC/C=C(\C)CCC=C(C)C)c1O
- S-adenosyl-L-methionine [S-adenosyl-L-methionine zwitterion]: CHEBI:59789; formula C15H23N6O5S, charge 1; SMILES C[S+](CC[C@H]([NH3+])C(=O)[O-])C[C@H]1O[C@@H](n2cnc3c(N)ncnc32)[C@H](O)[C@@H]1O
Right side:
- 5-methoxy-2-methyl-3-(all-trans-heptaprenyl)benzene-1,4-diol [6-methoxy-3-methyl-2-all-trans-heptaprenylhydroquinone]: CHEBI:84530; formula C43H66O3, charge 0; SMILES COc1cc(O)c(C)c(C/C=C(\C)CC/C=C(\C)CC/C=C(\C)CC/C=C(\C)CC/C=C(\C)CC/C=C(\C)CCC=C(C)C)c1O
- S-adenosyl-L-homocysteine [S-adenosyl-L-homocysteine zwitterion]: CHEBI:57856; formula C14H20N6O5S, charge 0; SMILES Nc1ncnc2c1ncn2[C@@H]1O[C@H](CSCC[C@H]([NH3+])C(=O)[O-])[C@@H](O)[C@H]1O
- H(+) [hydron]: CHEBI:15378; formula H, charge 1; SMILES [H+]
Reaction SMILES (left to right): COC1=C(O)C(C/C=C(\C)CC/C=C(\C)CC/C=C(\C)CC/C=C(\C)CC/C=C(\C)CC/C=C(\C)CCC=C(C)C)=CC(O)=C1.C[S+](CC[C@H]([NH3+])C(=O)[O-])C[C@H]1O[C@@H](N2C=NC3=C2N=CN=C3N)[C@H](O)[C@@H]1O>>COC1=C(O)C(C/C=C(\C)CC/C=C(\C)CC/C=C(\C)CC/C=C(\C)CC/C=C(\C)CC/C=C(\C)CCC=C(C)C)=C(C)C(O)=C1.NC1=NC=NC2=C1N=CN2[C@@H]1O[C@H](CSCC[C@H]([NH3+])C(=O)[O-])[C@@H](O)[C@H]1O.[H+]
Status: approved, chemically balanced.
Specific form of: a 2-methoxy-6-(all-trans-polyprenyl)benzene-1,4-diol + S-adenosyl-L-methionine = a 5-methoxy-2-methyl-3-(all-trans-polyprenyl)benzene-1,4-diol + S-adenosyl-L-homocysteine + H(+) (RHEA:28286)

Enzyme classification: EC 2.1.1.201, 2-methoxy-6-polyprenyl-1,4-benzoquinol methylase
Gene Ontology function: GO:0008425 2-methoxy-6-polyprenyl-1,4-benzoquinol methyltransferase activity
Cross-references: MetaCyc RXN-9227
Rhea entry RHEA:44756.
